Ligand: (±)-Tryptophan
Organism: Homo sapiens

Receptors in cell-cell communication lists:
CHRM1 (Muscarinic acetylcholine receptor M1): listed by MetaLinksDB; metabolite binding; score 800
CHRM4 (Muscarinic acetylcholine receptor M4): listed by MetaLinksDB; metabolite binding; score 800
TAS1R2 (Taste receptor type 1 member 2): listed by MetaLinksDB; metabolite binding; score 900
TAS1R3 (Taste receptor type 1 member 3): listed by MetaLinksDB; metabolite binding; score 908